Curated chemical-gene interactions, Comparative Toxicogenomics Database
Organism: Mus musculus

The compound results in decreased expression of mRNA:
- Dio2, Tshb (PMID 16306084)
- Cx3cr1 (PMID 19850645)

The compound results in increased activity of protein:
- Dio1, Dio2 (PMID 16306084)

The compound results in increased expression of mRNA:
- Dio1 (PMID 16306084)

The compound results in decreased expression of protein:
- Tshb (PMID 16306084)

The compound results in decreased secretion of protein:
- Tshb (PMID 16306084)

Interactions in context:
- RXRG protein promotes the reaction [the compound results in decreased expression of DIO2 mRNA] (PMID 16306084)

Compound: LG 268 (MeSH C423914)
